RPRD1B
Organism: Homo sapiens

Complexes listed under this subunit:
- RPRD1B x4 [PDB; PDB:4fla, PDB:4fu3, PDB:4q96, PDB:4nad, PDB:4q94, PDB:4hfg]